Text mining of the figure suggests these Homo sapiens genes: MTOR, NQO1, TLR4

Caption: Possible autophagy signaling pathways in traumatic brain injury (TBI). TBI could inhibit phosphatidylinositide 3-kinases (PI3K)/protein kinase B (AKT)/mammalian target of rapamycin (mTOR) pathway and microRNA-27a (miR-27a), activate nuclear factor erythroid 2-related factor 2 (Nrf2), heme oxygenase-1 (HO-1), nicotinamide adenine dinucleotide phosphate, quinine oxidoreductase-1 (NQO-1), forkhead box O 3a (FoxO3a), toll-like receptor 4 (TLR4), nuclear factor kappa-light-chain-enhancer of activated B cells (NF-κB) and dynamin-related protein 1 (Drp1). Regulation of these molecules by TBI further promotes the formation of autophagosome. This step requires unselective or selective targets, such as damaged mitochondria, for degradation. Mild autophagy leads to adenosine triphosphate (ATP) generation and free amino acid release, which are beneficial for TBI. Conversely, excessive autophagy results in autophagic cell death or apoptosis.
Paper: Autophagy in Traumatic Brain Injury: A New Target for Therapeutic Intervention. Li Zhang, et al. Front Mol Neurosci. 2018;11:190. PMC5996030, Figure 2
Pathway figure: Possible autophagy signaling pathways in traumatic brain injury (TBI)
